CCS-SOD1, oxidative stress response complex
Organism: Homo sapiens
Complex Portal accession: CPX-21824
Also called: Superoxide dismutase complex
Assembly: Heterodimer

The SOD1-CCS complex plays a central role in cellular defense against oxidative stress by facilitating the detoxification of superoxide radicals. CCS specifically recognizes nascent, metal-deficient SOD1 (apo-SOD1) and promotes its maturation through copper delivery and oxidation of the conserved intramolecular disulfide bond. These modifications convert apo-SOD1 into the stable, zinc- and copper-bound holo-enzyme that catalyzes the dismutation of superoxide into hydrogen peroxide and molecular oxygen, thereby maintaining redox homeostasis and protecting the cytosol and mitochondrial intermembrane space from oxidative damage. Mutations in SOD1 disrupt CCS-mediated maturation and binding, linking the complex to neurodegenerative disease.

Properties: Activation of SOD1 requires three post-translational modifications: zinc binding, copper insertion, and formation of an intramolecular disulfide bond. Zinc-bound SOD1 forms a heterodimer with its copper chaperone CCS, a complex with higher affinity than that formed by metal-free apo-SOD1. Zinc binding stabilizes the SOD1 monomer, promotes homo-dimerization, and facilitates catalysis by “softening” the active site to enable rapid copper cycling between Cu(I) and Cu(II). The SOD1 intramolecular disulfide bond is formed through an intermolecular thiol-disulfide exchange reaction, which involves a transient intermolecular disulfide between SOD1's Cys57 and CSS's Cys244. Fully matured SOD1 then catalyzes the dismutation of superoxide radicals into hydrogen peroxide and water via a two-step “ping-pong” mechanism.

Gene Ontology: superoxide dismutase activity (GO:0004784); superoxide dismutase copper chaperone activity (GO:0016532); superoxide dismutase copper chaperone complex (GO:1902694); removal of superoxide radicals (GO:0019430)

Components:
copper(2+) (CHEBI:29036), 3 copies
zinc(2+) (CHEBI:29105), 2 copies
CCS (Copper chaperone for superoxide dismutase, UniProt O14618), 1 copy
SOD1 (Superoxide dismutase [Cu-Zn], UniProt P00441), 1 copy

Disease: Amyotrophic lateral sclerosis 1 (ALS1; [MIM:105400]): A neurodegenerative disorder affecting upper motor neurons in the brain and lower motor neurons in the brain stem and spinal cord, resulting in fatal paralysis. Sensory abnormalities are absent. The pathologic hallmarks of the disease include pallor of the corticospinal tract due to loss of motor neurons, presence of ubiquitin-positive inclusions within surviving motor neurons, and deposition of pathologic aggregates. The etiology of amyotrophic lateral sclerosis is likely to be multifactorial, involving both genetic and environmental factors. The disease is inherited in 5-10% of the cases.
EC: 1.15.1.1
Rhea reactions: RHEA:20696
Reactome: R-HSA-3299706
PDB structures: 6FOL, 6FP6, 6FON
hu.MAP: huMAP3_00437.1
Evidence: physical interaction evidence used in manual assertion (ECO:0000353); intact:EBI-11668675
References: PMID 30735496, PMID 31292775, PMID 32121118, PMID 32794552, PMID 22869735, PMID 28120938